Organism: Escherichia coli K-12 MG1655
Source: ECMDB

Reactions of these enzymes among the pathway's metabolites
1. 6-Phosphogluconic acid + NADP <=> D-Ribulose 5-phosphate + Carbon dioxide + NADPH + Hydrogen ion; enzyme: 6-phosphogluconate dehydrogenase, decarboxylating (gnd)
2. D-Ribulose 5-phosphate => Xylulose 5-phosphate (PMID 22102590); enzyme: Ribulose-phosphate 3-epimerase (rpe)
3. Ribose 1,5-bisphosphate + Adenosine triphosphate => Adenosine diphosphate + Phosphoribosyl pyrophosphate + ADP; enzyme: ATP-binding protein phnN (phnN)
4. Glucose 1-phosphate <=> Glucose 6-phosphate (R00959; PMID 21988831); enzyme: Phosphoglucomutase (pgm)
5. Glucose 6-phosphate => Fructose 6-phosphate (PMID 22102590); enzyme: Glucose-6-phosphate isomerase (pgi)
6. Fructose 6-phosphate + Adenosine triphosphate => Fructose 1,6-bisphosphate + Adenosine diphosphate + Hydrogen ion + ADP; enzyme: 6-phosphofructokinase isozyme 1 (pfkA), 6-phosphofructokinase isozyme 2 (pfkB)
7. Fructose 1,6-bisphosphate <=> D-Glyceraldehyde 3-phosphate + Dihydroxyacetone phosphate; enzyme: Fructose-bisphosphate aldolase class 1 (fbaB), Fructose-bisphosphate aldolase class 2 (fbaA)
8. D-Glyceraldehyde 3-phosphate + Dihydroxyacetone phosphate => Fructose 1,6-bisphosphate; enzyme: Fructose-bisphosphate aldolase class 1 (fbaB), Fructose-bisphosphate aldolase class 2 (fbaA)
9. Fructose 6-phosphate + Phosphate => Fructose 1,6-bisphosphate + Water; enzyme: Fructose-1,6-bisphosphatase class 1 (fbp), Fructose-1,6-bisphosphatase class 2 (glpX)
10. Ribose-1-phosphate => D-Ribose-5-phosphate (PMID 22102590); enzyme: Phosphopentomutase (deoB)
11. D-Ribose-5-phosphate => D-Ribulose 5-phosphate (PMID 22102590); enzyme: Ribose-5-phosphate isomerase A (rpiA), Ribose-5-phosphate isomerase B (rpiB)
12. Xylulose 5-phosphate + D-Ribose-5-phosphate <=> D-Sedoheptulose 7-phosphate + D-Glyceraldehyde 3-phosphate; enzyme: Transketolase 1 (tktA), Transketolase 2 (tktB)
13. D-Sedoheptulose 7-phosphate + D-Glyceraldehyde 3-phosphate <=> beta-D-Fructose 6-phosphate + D-Erythrose 4-phosphate; enzyme: Transaldolase A (talA), Transaldolase B (talB)
14. Deoxyribose 1-phosphate <=> Deoxyribose 5-phosphate (R02749; PMID 21988831); enzyme: Phosphopentomutase (deoB)
15. Deoxyribose 5-phosphate => Acetaldehyde + D-Glyceraldehyde 3-phosphate; enzyme: Deoxyribose-phosphate aldolase (deoC)

Proteins
2-dehydro-3-deoxygluconokinase (kdgK, b3526, P37647); 6-phosphofructokinase isozyme 1 (pfkA, b3916, P0A796); 6-phosphofructokinase isozyme 2 (pfkB, b1723, P06999); 6-phosphogluconate dehydrogenase, decarboxylating (gnd, b2029, P00350); 6-phosphogluconolactonase (pgl, b0767, P52697); ATP-binding protein phnN (phnN, b4094, P16690); Ascorbate-specific phosphotransferase enzyme IIA component (ulaC, b4195, P69820); Ascorbate-specific phosphotransferase enzyme IIB component (ulaB, b4194, P69822); Deoxyribose-phosphate aldolase (deoC, b4381, P0A6L0); Fructose-1,6-bisphosphatase class 1 (fbp, b4232, P0A993); Fructose-1,6-bisphosphatase class 2 (glpX, b3925, P0A9C9); Fructose-bisphosphate aldolase class 1 (fbaB, b2097, P0A991); Fructose-bisphosphate aldolase class 2 (fbaA, b2925, P0AB71); Fructose-like PTS system EIIBC component (frvB, b3899, P32154); Fructose-like phosphotransferase enzyme IIA component (frvA, b3900, P32155); Fructose-like phosphotransferase enzyme IIB component 1 (fryB, b2387, P69808); Fructose-like phosphotransferase enzyme IIB component 2 (frwB, b3950, P69816); Fructose-like phosphotransferase enzyme IIB component 3 (frwD, b3953, P32676); Galactitol-specific phosphotransferase enzyme IIA component (gatA, b2094, P69828); Galactitol-specific phosphotransferase enzyme IIB component (gatB, b2093, P37188); Glucitol/sorbitol-specific phosphotransferase enzyme IIA component (srlB, b2704, P05706); Glucitol/sorbitol-specific phosphotransferase enzyme IIB component (srlE, b2703, P56580); Glucose-6-phosphate 1-dehydrogenase (zwf, b1852, P0AC53); Glucose-6-phosphate isomerase (pgi, b4025, P0A6T1); Glucose-specific phosphotransferase enzyme IIA component (crr, b2417, P69783); Glyoxylate/hydroxypyruvate reductase B (ghrB, b3553, P37666); Heat-responsive suppressor hrsA (hrsA, b0731, P54745); KHG/KDPG aldolase (eda, b1850, P0A955); Mannitol-specific cryptic phosphotransferase enzyme IIA component (cmtB, b2934, P69824); Multiphosphoryl transfer protein (fruB, b2169, P69811); N,N'-diacetylchitobiose-specific phosphotransferase enzyme IIA component (chbA, b1736, P69791); N,N'-diacetylchitobiose-specific phosphotransferase enzyme IIB component (chbB, b1738, P69795); N-acetylgalactosamine-specific phosphotransferase enzyme IIB component 1 (agaB, b3138, P42909); N-acetylgalactosamine-specific phosphotransferase enzyme IIB component 2 (agaV, b3133, P42904); Nitrogen regulatory protein (ptsN, b3204, P69829); PTS system N-acetylglucosamine-specific EIICBA component (nagE, b0679, P09323); PTS system N-acetylmuramic acid-specific EIIBC component (murP, b2429, P77272); PTS system arbutin-, cellobiose-, and salicin-specific EIIBC component (ascF, b2715, P24241); PTS system beta-glucoside-specific EIIBCA component (bglF, b3722, P08722); PTS system fructose-specific EIIBC component (fruA, b2167, P20966); PTS system glucose-specific EIICB component (ptsG, b1101, P69786); PTS system maltose- and glucose-specific EIICB component (malX, b1621, P19642); PTS system mannitol-specific EIICBA component (mtlA, b3599, P00550); PTS system mannitol-specific cryptic EIICB component (cmtA, b2933, P69826); PTS system mannose-specific EIIAB component (manX, b1817, P69797); PTS system trehalose-specific EIIBC component (treB, b4240, P36672); Phosphoglucomutase (pgm, b0688, P36938); Phosphogluconate dehydratase (edd, b1851, P0ADF6); Phosphopentomutase (deoB, b4383, P0A6K6); Putative phosphotransferase IIA component sgcA (sgcA, b4302, P39363); Putative phosphotransferase enzyme IIA component yadI (yadI, b0129, P36881); Putative phosphotransferase enzyme IIB component sgcB (sgcB, b4565, P58035); Quinoprotein glucose dehydrogenase (gcd, b0124, P15877); Ribokinase (rbsK, b3752, P0A9J6); Ribose-5-phosphate isomerase A (rpiA, b2914, P0A7Z0); Ribose-5-phosphate isomerase B (rpiB, b4090, P37351); Ribose-phosphate pyrophosphokinase (prs, b1207, P0A717); Ribulose-phosphate 3-epimerase (rpe, b3386, P0AG07); Thermoresistant gluconokinase (gntK, b3437, P46859); Thermosensitive gluconokinase (idnK, b4268, P39208); Transaldolase A (talA, b2464, P0A867); Transaldolase B (talB, b0008, P0A870); Transketolase 1 (tktA, b2935, P27302); Transketolase 2 (tktB, b2465, P33570)

Metabolites
2-Dehydro-D-gluconate; 2-Keto-3-deoxy-6-phosphogluconic acid; 2-Keto-3-deoxy-D-gluconic acid; 2-Phospho-D-glyceric acid; 4-Hydroxy-2-oxoglutaric acid; 6-Phosphogluconic acid; 6-Phosphonoglucono-D-lactone; ADP; Acetaldehyde; Adenosine monophosphate; Adenosine triphosphate; Carbon dioxide; D-Erythrose 4-phosphate; D-Glucose; D-Glyceraldehyde 3-phosphate; D-Ribose-5-phosphate; D-Ribulose 5-phosphate; D-Sedoheptulose 7-phosphate; Deoxyribose; Deoxyribose 1-phosphate; Deoxyribose 5-phosphate; Dihydroxyacetone phosphate; Fructose 1,6-bisphosphate; Fructose 6-phosphate; Gluconic acid; Gluconolactone; Glucose 1-phosphate; Glucose 6-phosphate; Glyceric acid; Glycolate; Glyoxylic acid; Hydrogen ion; NADP; NADPH; Phosphate; Phosphoribosyl pyrophosphate; Pyruvic acid; Ribose; Ribose 1,5-bisphosphate; Ribose-1-phosphate; Sugar phosphate; Ubiquinol-8; Ubiquinone-1; Water; Xylulose 5-phosphate; b-D-Glucose; beta-D-Fructose 1,6-bisphosphate; beta-D-Fructose 6-phosphate; beta-D-Glucose 6-phosphate

Pathway: Pentose phosphate pathway (ec00030)